Curated chemical-gene interactions, Comparative Toxicogenomics Database
Organism: Homo sapiens

The compound results in decreased expression of mRNA:
- ACTN1, BCAR1, MET, MMP9, RHOC (PMID 26238599)

The compound results in increased phosphorylation of protein:
- MAPK1, MAPK3, MDM2 (PMID 19751709)

The compound results in increased activity of protein:
- CYP1A2 (PMID 15743714)
- NR1I2 (PMID 25680588)

The compound affects the expression of mRNA:
- CXCL8 (PMID 22326254)

The compound binds to protein:
- TTR (PMID 21357386)

Interactions in context:
- the compound inhibits the reaction [Dihydrotestosterone results in increased activity of AR protein] (PMID 21357386, 26022396)
- the compound inhibits the reaction [16 alpha-ethyl-21-hydroxy-19-nor-4-pregnene-3,20-dione results in increased activity of PGR protein] (PMID 26022396)
- the compound inhibits the reaction [Thyroxine binds to TTR protein] (PMID 21357386)

Effects on cell and tissue processes:
- the compound results in decreased cognition, in Brain (PMID 18288320)
- the compound affects interleukin-8 production (PMID 22326254)
- the compound results in increased negative regulation of DNA-binding transcription factor activity, in Osteoblasts, Cell Line, Tumor (PMID 26022396)
- [the compound results in increased negative regulation of DNA-binding transcription factor activity] which results in decreased susceptibility to Dihydrotestosterone, in Osteoblasts, Cell Line, Tumor (PMID 26022396)
- the compound results in decreased neural crest cell migration, in Neural Stem Cells, Cell Line (PMID 26238599)
- the compound results in increased production of molecular mediator of immune response, in Blood (PMID 18995849)
- the compound results in decreased progesterone receptor signaling pathway, in Osteoblasts, Cell Line, Tumor (PMID 26022396)
- [the compound results in decreased progesterone receptor signaling pathway] which results in decreased susceptibility to 16 alpha-ethyl-21-hydroxy-19-nor-4-pregnene-3,20-dione, in Osteoblasts, Cell Line, Tumor (PMID 26022396)
- the compound affects triglyceride metabolic process, in Serum (PMID 22421054)

Compound: 2,2',3,3',4,4',5-heptachlorobiphenyl (MeSH C541131)
